HRG (Homo sapiens): relations recorded in Comparative Toxicogenomics Database
Pathway Commons computed the links between genes from records about chemicals. Many just mean that two genes share a chemical or a treatment in the cited papers.

HRG has its expression controlled by PPARA [PMID 19710929].
HRG has its state changed by ABCB1 [PMID 23896426, 25728017]; ABCG2 [PMID 23896426, 37660740]; ALAD [PMID 16341691, 19515364, 20510440, 23896426, 30025905, 30081045]; ALDH2 [PMID 23896426, 28212632]; ATOX1 [PMID 23896426, 32278528]; ATP7A [PMID 11350187, 14985339, 15467011, 15923132, 21336677, 23345593 and 5 more]; ATP7B [PMID 16549536, 23896426, 24368744, 24522273, 32278528]; BACH1 [PMID 23896426, 36096218]; CA1 [PMID 23720494, 23896426]; CLDN3 [PMID 23053666, 23896426]; CLDN4 [PMID 23053666, 23896426]; EGF [PMID 1502195, 23896426]; ESR1 [PMID 23896426, 31689473]; GCLC [PMID 23896426]; GCLM [PMID 23896426, 25728017]; GSTT1 [PMID 23896426, 25728017]; HECTD4 [PMID 23896426, 28212632]; HSPA1B [PMID 16513158, 23896426]; IFNA1 [PMID 16005709, 23896426]; IFNA13 [PMID 16005709, 23896426]; IFNG [PMID 19306086, 23896426]; IL1A [PMID 1502195, 9278552, 23896426]; IL1B [PMID 1502195, 23896426]; IL6 [PMID 16513158, 20471814, 21333594, 23896426]; LEP [PMID 10965932, 23896426].
HRG has its state changed by MCOLN1 [PMID 20864526, 23896426]; MIR182 [PMID 22045813, 23896426]; MIR183 [PMID 22045813, 23896426]; MIR96 [PMID 22045813, 23896426]; MT1A [PMID 22995156, 23896426]; MT2A [PMID 20303360, 21328412, 22005883, 23896426]; MTHFR [PMID 23896426, 24583748]; MYL2 [PMID 23896426, 28212632]; NBDY [PMID 23720494, 23896426]; NGB [PMID 19154338, 23896426]; PPCDC [PMID 23720494, 23896426]; PSEN1 [PMID 21239495, 23896426]; SCO1 [PMID 21563821, 23896426]; SCO2 [PMID 21563821, 23345593, 23896426]; SELENBP1 [PMID 23720494, 23896426]; SLC11A2 [PMID 12388109, 19306086, 22562489, 23896426, 25483413, 28904291]; SLC30A1 [PMID 18615482, 23896426]; SLC30A2 [PMID 17065149, 17126599, 17349999, 19494234, 19496757, 23896426]; SLC30A3 [PMID 17349999, 23896426]; SLC30A5 [PMID 17234632, 23896426]; SLC30A8 [PMID 16984975, 23896426]; SLC31A1 [PMID 23896426, 25594011, 32278528]; SLC31A2 [PMID 23896426, 24522273]; SLC39A1 [PMID 11301334, 12888280, 14525987, 15322118, 17126599, 23896426 and 1 more]; SLC39A14 [PMID 23896426, 28904291].
HRG has its state changed by SLC39A4 [PMID 12801924, 14709598, 15322118, 17126599, 17202136, 23896426]; SLC39A6 [PMID 12839489, 17126599, 18272141, 23896426]; SLC39A8 [PMID 18390834, 22345571, 23896426, 26102734, 34822840]; SLC47A1 [PMID 23896426, 27871888]; SLC47A2 [PMID 23896426, 27871888]; SLC4A7 [PMID 17687451, 23896426]; SLC8A1 [PMID 10329968, 23896426]; SMIM1 [PMID 23720494, 23896426]; STIM1 [PMID 23896426, 24953315]; TNF [PMID 7532385, 16513158, 19306086, 22345571, 23896426]; TRPC1 [PMID 23896426, 24953315]; TRPM7 [PMID 23896426, 30770447, 32080757]; TRPV5 [PMID 23896426, 23968883]; TRPV6 [PMID 21146870, 23896426, 23968883]; VDR [PMID 19515364, 20692022, 23433214, 23896426].
HRG is affected by 17alpha-ethynylestradiol [PMID 7667832]; 17beta-estradiol [PMID 20106945]; 2,3,7,8-tetrachlorodibenzodioxine [PMID 26159488]; Arsenic [PMID 24675094]; Arsenic Trioxide [PMID 27829220]; CGP 52608 [PMID 28238834]; Copper [PMID 8690451, 20971185]; O-methyleugenol [PMID 32234424]; Resveratrol [PMID 26667767]; Zinc deficiency [PMID 8690451]; aflatoxin B1 [PMID 20106945, 27153756]; benzo[a]pyrene [PMID 27901495, 32234424]; bisphenol A [PMID 31601247]; cadmium atom; cyclosporin A [PMID 20106945, 27989131]; endosulfan [PMID 26159488]; heparin [PMID 8690451]; irinotecan [PMID 15956246]; lead(0); lipopolysaccharide [PMID 26667767]; nickel atom; olanzapine [PMID 25821032]; ouabain [PMID 17268060]; paracetamol [PMID 29067470]; perfluorononanoic acid [PMID 32588087].
HRG is affected by pirinixic acid [PMID 19710929]; sodium arsenite [PMID 29301061]; troglitazone [PMID 25572481]; valproic acid [PMID 29154799].
HRG is in a complex with RORA.